Relations of Homo sapiens ARSL in HumanCyc, through Pathway Commons
Pathway Commons derived these pairs by rule from the database's reactions. Any PMIDs belong to those reactions, and may not test the pair.

ARSL catalyses a step that follows the step catalysed by SULT1A2 [PMID 447677]; SULT2A1 [PMID 10854859, 11377982]; SULT2B1 [PMID 9799594, 16855051].
ARSL catalyses a step that precedes the step catalysed by HSD3B1 [PMID 2770297]; HSD3B2 [PMID 2770297]; PAPSS1 [PMID 9668121]; PAPSS2 [PMID 9668121]; SULT1A2 [PMID 447677]; SULT2A1 [PMID 10854859, 11377982]; SULT2B1 [PMID 9799594, 16855051].
ARSL controls consumption of aryl sulfate; dehydroepiandrosterone sulfate(1-).
ARSL controls production of dehydroepiandrosterone; phenols; sulfate.